Pathway figure: Apoptosis and growth factor pathways and the role of tamoxifen in apoptosis induction
Paper: Genetic and epigenetic contribution to tamoxifen resistance in breast cancer, concepts to drive therapeutic strategies. Rosa Jahangiri, et al. Discov Oncol. 2025 Dec;16(NA). PMC12484491, F2
Automatic matches of the figure's words to Homo sapiens gene names (unchecked): TRADD, FADD, TRAF2, TAM, BAX, BID, EGFR, CIP2A, MDM2

Caption: Schematic representation of apoptosis and growth factor pathways and the role of tamoxifen in apoptosis induction. This diagram illustrates both extrinsic (A) and intrinsic (B) apoptotic pathways, highlighting key regulatory factors involved in apoptosis. The extrinsic pathway is initiated by death receptors on the cell surface, triggering caspase activation (C). Conversely, the intrinsic pathway is activated by cellular stress signals, leading to mitochondrial membrane permeabilization and the release of cytochrome c (D). Tamoxifen, is depicted influencing these pathways by promoting apoptosis in breast cancer cells through modulation of growth factor signaling (E) and induction of pro-apoptotic factors. Tamoxifen induces apoptosis by decreasing BCL-2 levels (F), promotes mitochondrial-mediated apoptosis (G), and suppresses cell growth by inhibiting CIP2A (H), AKT (I) and p53 (J)
